SEED subsystem: Sucrose utilization

=========Variant codes:==================

1.1 - PTS sucrose-utilisation system (fructokinase, a sucrose-specific outer membrane porin, the EIIScr transport protein, a sucrose-6-P hydrolase, and a LacI-like sucrose regulator);

1.2 - non-PTS sucrose-utilisation system (sucrose–H+ symporter, a fructokinase, invertase, and a Csc-specific repressor)

1.12 - PTS sucrose-utilisation system + permease SucP

2.0 - "Shewanella type" sucrose-utilisation system ( ScrT,ScrP,Fru,ScrR and OMP)

Literature:
Sucrose utilisation in bacteria: genetic organisation and regulation. Reid SJ Applied microbiology and biotechnology 2005 May, PMID 15660210